RHEA:86075: Transferases; Transferring one-carbon groups; Methyltransferases

Enzyme classification: EC 2.1.1.407, Transferases; Transferring one-carbon groups; Methyltransferases
Equation: 4-vinylphenol + S-adenosyl-L-methionine = 4-vinylanisole + S-adenosyl-L-homocysteine + H(+)
Left side:
- 4-vinylphenol [4-hydroxystyrene]: CHEBI:1883; formula C8H8O, charge 0; SMILES C=Cc1ccc(O)cc1
- S-adenosyl-L-methionine [S-adenosyl-L-methionine zwitterion]: CHEBI:59789; formula C15H23N6O5S, charge 1; SMILES C[S+](CC[C@H]([NH3+])C(=O)[O-])C[C@H]1O[C@@H](n2cnc3c(N)ncnc32)[C@H](O)[C@@H]1O
Right side:
- 4-vinylanisole: CHEBI:235375; formula C9H10O, charge 0; SMILES C=Cc1ccc(OC)cc1
- S-adenosyl-L-homocysteine [S-adenosyl-L-homocysteine zwitterion]: CHEBI:57856; formula C14H20N6O5S, charge 0; SMILES Nc1ncnc2c1ncn2[C@@H]1O[C@H](CSCC[C@H]([NH3+])C(=O)[O-])[C@@H](O)[C@H]1O
- H(+) [hydron]: CHEBI:15378; formula H, charge 1; SMILES [H+]
Reaction SMILES (left to right): C=CC1=CC=C(O)C=C1.C[S+](CC[C@H]([NH3+])C(=O)[O-])C[C@H]1O[C@@H](N2C=NC3=C2N=CN=C3N)[C@H](O)[C@@H]1O>>C=CC1=CC=C(OC)C=C1.NC1=NC=NC2=C1N=CN2[C@@H]1O[C@H](CSCC[C@H]([NH3+])C(=O)[O-])[C@@H](O)[C@H]1O.[H+]
Status: approved, chemically balanced.
Gene Ontology function: GO:0160304 4-vinylphenol methyltransferase activity

Enzymes curated in Swiss-Prot (2 proteins, 1 organisms):
- Locusta migratoria (Migratory locust): 4VPMT1, 4-vinylphenol methyltransferase 1 (P0DY81; physiological direction left-to-right; experimental; PMID:40562929); 4VPMT2, 4-vinylphenol methyltransferase 2 (P0DY82; physiological direction left-to-right; experimental; PMID:40562929)

Literature: PMID:40562929
